cisatracurium
Rattus norvegicus, Comparative Toxicogenomics Database, MeSH C101584

Effects on cell and tissue processes:
- cisatracurium results in decreased chemical synaptic transmission, in Diaphragm (PMID 19468562)
- Nifedipine promotes the reaction [cisatracurium results in decreased chemical synaptic transmission], in Diaphragm (PMID 19468562)
